PCDHGB6: pathway-derived functional interactions
Reactome functional interaction network. Organism: Homo sapiens.

- PCDHGB6 is acted on by [catalysis, same complex, shared input] CTNNB1.
- PCDHGB6 is functionally linked, without direction, to [same complex, shared input] ACTA1, ACTA2, ACTB, ACTBL2, ACTC1, ACTG1, ACTG2, CTNNA2.
- PCDHGB6 is functionally linked, without direction, to [same complex] CTNNA1, CTNNA3, CTNNAL1.
- PCDHGB6 is functionally linked, without direction, to [shared input] CDH1, CDH10, CDH11, CDH12, CDH13, CDH15, CDH16, CDH17, CDH18, CDH19, CDH20, CDH22, CDH23, CDH24, CDH3, CDH4, CDH5, CDH6, CDH7, CDH8, CDH9, CDHR1, CDHR2, CELSR1, CELSR2, CELSR3, DCHS1, FAT1, FAT2, PCDH1, PCDH10, PCDH11X, PCDH11Y, PCDH12, PCDH15, PCDH20, PCDH7, PCDH8, PCDH9, PCDHA1, PCDHA10, PCDHA11, PCDHA12, PCDHA13, PCDHA2, PCDHA3, PCDHA4, PCDHA5, PCDHA6, PCDHA7, PCDHA8, PCDHA9, PCDHAC1, PCDHAC2, PCDHB1, PCDHB10, PCDHB11, PCDHB12, PCDHB13, PCDHB14, PCDHB15, PCDHB16, PCDHB2, PCDHB3, PCDHB4, PCDHB5, PCDHB6, PCDHB7, PCDHB8, PCDHGA1, PCDHGA10, PCDHGA11, PCDHGA12, PCDHGA2, PCDHGA3, PCDHGA5, PCDHGA6, PCDHGA7, PCDHGA8, PCDHGB1, PCDHGB2, PCDHGB4, PCDHGB7, PCDHGC3, PCDHGC4, PCDHGC5.